MIBiG BGC0001545: chrysogine

Organism: Fusarium graminearum PH-1 (NCBI taxon 229533)
Biosynthetic class: NRPS, Type I
Locus: NC_026476.1, positions 7266100-7283610
Annotation: completeness unknown, quality questionable.

Compounds
- chrysogine: C10H10N2O2, 190.0742 Da; SMILES C[C@H](O)C1=NC2=C(C=CC=C2)C(=O)N1; database ids npatlas:NPA09507

Genes, in cluster order
- FGSG_11399 (XP_011325834.1; 506 aa, + strand): hypothetical protein. predicted role: biosynthetic, additional
- FGSG_11398 (XP_011325835.1; 259 aa, - strand): hypothetical protein. predicted role: biosynthetic, additional
- FGSG_11397 (XP_011325836.1; 388 aa, + strand): hypothetical protein
- FGSG_11396 (XP_011325837.1; 671 aa, - strand): hypothetical protein. predicted role: biosynthetic, additional; domains GATase_7, Asn_synthase
- FGSG_11395 (XP_011325838.1; 2381 aa, + strand): hypothetical protein. predicted role: biosynthetic; domain order AMP-binding - PCP - Condensation_DCL - AMP-binding - PCP - Condensation_DCL
- FGSG_11394 (XP_011325839.1; 240 aa, + strand): hypothetical protein

References: PMID 28708398, PMID 29196288